Norethandrolone
Rattus norvegicus, Comparative Toxicogenomics Database, MeSH D009639

Effects on cell and tissue processes:
- Norethandrolone results in increased cell death, in Cell Line (PMID 7379214)
